# dehydrogenase
KEGG ortholog K20571
Symbol: kanC
EC: 1.1.1.-

Reactions catalysed
  UDP-glucose + NAD+ <=> UDP-3-ketoglucose + NADH + H+ (R06594)

Pathways
  Neomycin, kanamycin and gentamicin biosynthesis (map00524)
  Biosynthesis of secondary metabolites (map01110)
  Biosynthesis of nucleotide sugars (map01250)

Cross-references
  COG: COG0673

References
  Kharel MK et al. A gene cluster for biosynthesis of kanamycin from Streptomyces kanamyceticus: comparison with gentamicin biosynthetic gene cluster. Arch Biochem Biophys 429:204-14 (2004) doi:10.1016/j.abb.2004.06.009
  Park JW et al. Discovery of parallel pathways of kanamycin biosynthesis allows antibiotic manipulation. Nat Chem Biol 7:843-52 (2011) doi:10.1038/nchembio.671
